# TBL1X
Organism: Homo sapiens

Complexes listed under this subunit:
- TBL1X x2 [PDB; PDB:2xtc, PDB:2xtd, PDB:2xte]
- HT_SC_Cluster101: TBL1X, ALDH1A1, SKIC2, SKIC3 [Compleat]
- Ski Complex: TBL1X, SKIC2, SKIC3 [Compleat; PMID 18042677]